TUBB1
Type: protein
Organism: Homo sapiens
Identifier: Q9H4B7
Protein name: Tubulin beta-1 chain

Curated causal relations that act on it:
- cabazitaxel (chemical) down-regulates the activity of TUBB1 by chemical inhibition.
  Evidence (PMID 21770474; Homo sapiens): Among these, larotaxel (XRP9881, formerly RPR109881A)[3,4] and cabazitaxel (XRP6258, TXD258, RPR116258A)[5] share a mechanism of action unique to taxanes, promoting tubulin assembly and stabilizing microtubules against cold-induced depolymerization
- docetaxel anhydrous (chemical) down-regulates the activity of TUBB1 by chemical inhibition.
  Evidence (PMID 23337758; Homo sapiens): Tubulin exists in the cell as dimers of α and β subunits, which complexes with a variety of regulatory proteins. There is a dynamic equilibrium between free and polymerized tubulin causing a state called "dynamic instability," which is a target of anticancer drugs, which inhibit tubulin through polymerization (taxanes, epothilones) or depolymerization (vinca alkaloids). Docetaxel-based therapy was the first such treatment to demonstrate a survival benefit in men with castration-resistant prostate cancer.
- eribulin mesylate (chemical) down-regulates the activity of TUBB1 by chemical inhibition.
  Evidence (PMID 16940412; Homo sapiens): The complex marine natural product halichondrin B was compared with NSC 707389 (E7389), a structurally simplified, synthetic macrocyclic ketone analog, which has been selected for clinical trials in human patients. NSC 707389 was invariably more potent than halichondrin B in its interactions with tubulin. Both compounds inhibited tubulin assembly, inhibited nucleotide exchange on beta-tubulin, and were noncompetitive inhibitors of the binding of radiolabeled vinblastine and dolastatin 10 to tubulin.
- paclitaxel (chemical) down-regulates the activity of TUBB1 by chemical inhibition.
  Evidence (PMID 28298489; Homo sapiens): Here we integrate a computational model for microtubule assembly with nanometer-scale fluorescence microscopy measurements to identify the kinetic and thermodynamic basis of kinetic stabilization by the MTAs paclitaxel, an assembly promoter, and vinblastine, a disassembly promoter. We identify two distinct modes of kinetic stabilization in live cells, one that truly suppresses on-off kinetics, characteristic of vinblastine, and the other a "pseudo" kinetic stabilization, characteristic of paclitaxel, that nearly eliminates the energy difference between the GTP- and GDP-tubulin thermodynamic states. By either mechanism, the main effect of both MTAs is to effectively stabilize the microtubule against disassembly in the absence of a robust GTP cap.